Reaction: Ibuprofen-S (MNXM1093222) [side 1] = Ibuprofen-S (MNXM1093222) [side 2]
Mass and charge balanced. Transport between compartments.
Compounds:
- Ibuprofen-S (MNXM1093222; biggM:ibup__S)

The same reaction in each source database:
- BiGG: Ibuprofen-S [model boundary] = Ibuprofen-S [extracellular]
- BiGG: Ibuprofen-S [endoplasmic reticulum] = Ibuprofen-S [cytosol]
- BiGG: Ibuprofen-S [cytosol] = Ibuprofen-S [extracellular]

Names: Exchange reaction for ibuprofen S in intestinal lumen; IBUP Sitr; Passive diffusion of ibuprofen S

Source identifiers: BiGG EX_ibup__S_e, BiGG IBUP_Sitr, BiGG IBUP_Stdu
MetaNetX MNXR156848
